Relations of Homo sapiens BAGE2 in Comparative Toxicogenomics Database, through Pathway Commons

BAGE2 is affected by aflatoxin B1 [PMID 27153756]; sunitinib [PMID 31533062]; torcetrapib [PMID 23228038]; urethane [PMID 28818685]; valproic acid [PMID 29154799].